ALYREF+DDX39B+THOC1+THOC2+THOC3+THOC5+THOC6+THOC7
Organism: Homo sapiens
Identifier: complex of Q13769_Q13838_Q6I9Y2_Q86V81_Q86W42_Q8NI27_Q96FV9_Q96J01

Regulation collected from pathway and interaction resources:
POLDIP3 (Polymerase delta-interacting protein 3) activates ALYREF+DDX39B+THOC1+THOC2+THOC3+THOC5+THOC6+THOC7 [SIGNOR; PMID 22928037]
ZC3H11A (Zinc finger CCCH domain-containing protein 11A) activates ALYREF+DDX39B+THOC1+THOC2+THOC3+THOC5+THOC6+THOC7 [SIGNOR; PMID 22928037]

Intercellular roles and location: intracellular